Uncharacterized serine protease YdgD (ydgD, b1598, UniProt P76176)

Organism: Escherichia coli K-12 MG1655
EC: 3.4.21.-
General function: serine-type endopeptidase activity

Gene Ontology
Function: serine-type endopeptidase activity